Lauroyl-CoA (cpd01260) in ModelSEED biochemistry

formula C33H54N7O17P3S, charge -4, mass 946.0; SMILES CCCCCCCCCCCC(=O)SCCNC(=O)CCNC(=O)[C@H](O)C(C)(C)COP(=O)([O-])OP(=O)([O-])OC[C@H]1O[C@@H](n2cnc3c(N)ncnc32)[C@H](O)[C@@H]1OP(=O)([O-])[O-]; InChIKey YMCXGHLSVALICC-GMHMEAMDSA-J

Synonyms: 3'-phosphonatoadenosine 5'-(3-{(3R)-4-[(3-{[2-(dodecanoylsulfanyl)ethyl]amino}-3-oxopropyl)amino]-3-hydroxy-2,2-dimethyl-4-oxobutyl} diphosphate); Dodecanoyl-CoA; Dodecanoyl-CoA (n-C12:0CoA); Lauroyl coenzyme A; ddcoa; dodecanoyl-CoA; dodecanoyl-CoA (n-C12:0CoA); dodecanoyl-CoA(4-)

KEGG C01832; MetaCyc LAUROYLCOA-CPD; ChEBI 57375; BiGG ddcacoa

Formed in:
- CoA + H+ + (2S,3S)-2-Hydroxytridecane-1,2,3-tricarboxylate <=> H2O + Oxaloacetate + Lauroyl-CoA (rxn02652, EC 2.3.3.2)
- NADPH + H+ + (2E)-Dodecenoyl-CoA => NADP + Lauroyl-CoA (rxn02719, EC 1.3.1.38, 1.3.1.8)
- FADH2 + (2E)-Dodecenoyl-CoA => FAD + Lauroyl-CoA (rxn02720, EC 1.3.3.6, 1.3.99.-)
- CoA + H+ + (3S,4S)-3-Hydroxytetradecane-1,3,4-tricarboxylate <=> H2O + 2-Oxoglutarate + Lauroyl-CoA (rxn02721, EC 2.3.3.4)
- ATP [inside] + CoA [inside] + H+ [inside] + ddca [outside] <=> PPi [inside] + AMP [inside] + H+ [outside] + Lauroyl-CoA [inside] (rxn08449, EC 6.2.1.3)
- 2 NADPH + 3 H+ + Malonyl-CoA + Decanoyl-CoA => H2O + 2 NADP + CoA + CO2 + Lauroyl-CoA (rxn09438)
- ATP + CoA + ddca <=> PPi + AMP + Lauroyl-CoA (rxn09452, EC 6.2.1.3)
- NADH + H+ + (2E)-Dodecenoyl-CoA => NAD + Lauroyl-CoA (rxn10013)
- CoA + Dodecanoyl-ACP <=> Lauroyl-CoA + ACP (rxn12933)
- O2 + CoA + 3-keto-C14-CoA <=> H2O + Acetyl-CoA + Lauroyl-CoA (rxn13052)
- H2O [inside] + ATP [inside] + Lauroyl-CoA [inside] => ADP [inside] + Phosphate [inside] + H+ [outside] + Lauroyl-CoA [outside] (rxn27598, EC 3.6.3.47)
- Lauroyl-CoA [inside] <=> Lauroyl-CoA [outside] (rxn31603)
- ATP [inside] + CoA [inside] + H+ [outside] + ddca [outside] <=> PPi [inside] + AMP [inside] + H+ [inside] + Lauroyl-CoA [inside] (rxn53207)
- CoA + a dodecanoyl-[acp domain within a fatty acid synthase] <=> Lauroyl-CoA + a holo-[acyl carrier protein] domain within a fatty acid synthase (rxn58171)
Consumed in:
- Acetyl-CoA + Lauroyl-CoA <=> CoA + 3-Oxotetradecanoyl-CoA (rxn06510, EC 2.3.1.16)
- H2O + Lauroyl-CoA => CoA + H+ + ddca (rxn08440, EC 3.1.2.2)
- 2 NADPH + 3 H+ + Malonyl-CoA + Lauroyl-CoA => H2O + 2 NADP + CoA + CO2 + Myristoyl-CoA (rxn09435)
- O2 + Lauroyl-CoA => H2O2 + (2E)-Dodecenoyl-CoA (rxn09478, EC 1.3.3.6)
- 0.27 Palmitoyl-CoA + 0.05 strcoa + 0.06 Lauroyl-CoA + 0.1 Myristoyl-CoA + 0.02 Decanoyl-CoA + 0.01 1,2-Diacylglycerol, yeast-specific + 0.17 Hexadecenoyl-CoA + 0.09 Octadecynoyl-CoA + 0.24 Octadecenoyl-CoA <=> CoA + 0.01 Triglyceride (rxn09491)
- Glycerone-phosphate + 0.27 Palmitoyl-CoA + 0.05 strcoa + 0.06 Lauroyl-CoA + 0.1 Myristoyl-CoA + 0.02 Decanoyl-CoA + 0.17 Hexadecenoyl-CoA + 0.09 Octadecynoyl-CoA + 0.24 Octadecenoyl-CoA <=> CoA + 0.01 1-Acyl-glycerone 3-phosphate, yeast-specific (rxn09547)
- Glycerol-3-phosphate + 0.27 Palmitoyl-CoA + 0.05 strcoa + 0.06 Lauroyl-CoA + 0.1 Myristoyl-CoA + 0.02 Decanoyl-CoA + 0.17 Hexadecenoyl-CoA + 0.09 Octadecynoyl-CoA + 0.24 Octadecenoyl-CoA <=> CoA + 0.01 1-Acyl-sn-glycerol 3-phosphate (rxn09548)
- 0.27 Palmitoyl-CoA + 0.05 strcoa + 0.01 1-Acyl-sn-glycerol 3-phosphate + 0.06 Lauroyl-CoA + 0.1 Myristoyl-CoA + 0.02 Decanoyl-CoA + 0.17 Hexadecenoyl-CoA + 0.09 Octadecynoyl-CoA + 0.24 Octadecenoyl-CoA <=> CoA + 0.01 Phosphatidate, yeast-specific (rxn09555)
- H+ + Malonyl-CoA + Lauroyl-CoA <=> CoA + CO2 + 3-keto-C14-CoA (rxn12900)
- 0.18873 Palmitoyl-CoA + 0.02997 Lauroyl-CoA + 0.053571 Myristoyl-CoA + 0.031552 Decanoyl-CoA + 0.47654 hexadecanoyl-9-ene-CoA + 0.12368 octadecanoyl-9-ene-CoA + 0.077912 octadecanoyl-CoA + 0.018042 tetradecanoyl-9-ene-CoA <=> CoA + acyl-acid (rxn13048)
- 0.15423 Palmitoyl-CoA + 0.008277 Lauroyl-CoA + 0.019114 Myristoyl-CoA + 0.00829 Decanoyl-CoA + 0.60495 hexadecanoyl-9-ene-CoA + 0.1619 octadecanoyl-9-ene-CoA + 0.037531 octadecanoyl-CoA + 0.005707 tetradecanoyl-9-ene-CoA <=> Acyl-CoA (rxn13049)
- O2 + 2 H+ + Lauroyl-CoA <=> H2O2 + trans-delta2-dodecaenoyl-CoA (rxn13065)
- 0.27 Palmitoyl-CoA + 0.05 strcoa + 0.06 Lauroyl-CoA + 0.1 Myristoyl-CoA + 0.02 Decanoyl-CoA + 0.17 Hexadecenoyl-CoA + 0.09 Octadecynoyl-CoA + 0.24 Octadecenoyl-CoA + 0.01 1-Acyl-sn-glycerol-3-phosphocholine, yeast-specific <=> CoA + 0.01 Lecithin (rxn13342)
- H+ + Malonyl-CoA + Lauroyl-CoA <=> CoA + CO2 + 3-Oxotetradecanoyl-CoA (rxn25735, EC 2.3.1.-)
- Carnitine + Lauroyl-CoA <=> CoA + O-dodecanoyl-L-carnitine (rxn40543, EC 2.3.1.21)
- H2O + 2 Lauroyl-CoA <=> 2 CoA + H+ + (2R)-2-decyl-3-oxotetradecanoate (rxn42941)
- Lauroyl-CoA + Hydroxychlorobactene glucoside <=> CoA + hydroxychlorobactene glucoside laurate (rxn45071, EC 2.3.1.M48)
- O2 + 2 H+ + Lauroyl-CoA + 2 FERROCYTOCHROME-B5 <=> 2 H2O + 2 FERRICYTOCHROME-B5 + (9E)-dodecenoyl-CoA (rxn45216)
- Lauroyl-CoA + ETF-Oxidized <=> (2E)-Dodecenoyl-CoA + ETF-Reduced (rxn47231)
- L-Serine + H+ + Lauroyl-CoA <=> CoA + CO2 + 3-oxotetradecasphinganine (rxn50418)
- Glycerol-3-phosphate + Lauroyl-CoA <=> CoA + 1-dodecanoyl-sn-glycerol 3-phosphate (rxn50421)
- Lauroyl-CoA + 1-Palmitoylglycerophosphocholine <=> CoA + 1-hexadecanoyl-2-dodecanoyl-sn-glycero-3-phosphocholine (rxn50668)
- 1-Acyl-sn-glycerol 3-phosphate + Lauroyl-CoA <=> CoA + 1-(9Z)-octadecenoyl-2-dodecanoyl-sn-glycero-3-phosphate (rxn50681)
- Lauroyl-CoA + 1-16:0-2-lysophosphatidylinositol <=> CoA + 1-hexadecanoyl-2-dodecanoyl-sn-glycero-3-phospho-(1D-myo-inositol) (rxn50693)
- Lauroyl-CoA + 1'-[1,2-diacyl-sn-glycero-3-phospho],3'-[1-acyl-sn-glycero-3-phospho]-glycerol <=> CoA + 1'-[1,2-diacyl-sn-glycero-3-phospho],3'-[1-acyl,2-dodecanoyl-sn-glycero-3-phospho]-glycerol (rxn50700)
- Lauroyl-CoA + 1',3'-bis-[1-acyl-sn-glycero-3-phospho]-glycerol <=> CoA + 1'-[1-acyl-2-dodecanoyl-sn-glycero-3-phospho],3'-[1-acyl,2-hydroxy-sn-glycero-3-phospho]-glycerol (rxn50701)
- Lauroyl-CoA + 2-mono-C18:1 <=> CoA + 1-dodecanoyl-2-(9Z)-octadecenoyl-sn-glycerol (rxn50751)
- Lauroyl-CoA + 1-(9Z-octadecenoyl)-sn-glycero-3-phospho-(1'-sn-glycerol) <=> CoA + 1-(9Z-octadecenoyl)-2-dodecanoyl-sn-glycero-3-phospho-(1'-sn-glycerol) (rxn51112)
- Lauroyl-CoA + 1-acyl-sn-glycero-3-phosphoglycerol (n-C16:0) <=> CoA + 1-hexadecanoyl-2-dodecanoyl-sn-glycero-3-phospho-(1'-sn-glycerol) (rxn51113)
- Lauroyl-CoA + 1-O-hexadecyl-2-acetyl-sn-glycerol <=> CoA + 1-O-hexadecyl-2-acetyl-3-dodecanoyl-sn-glycerol (rxn51302)
- Lauroyl-CoA + 1,2-diolein <=> CoA + 1,2-di-(9Z)-octadecenoyl-3-dodecanoyl-sn-glycerol (rxn51306)
- 3 H+ + 3 Malonyl-CoA + Lauroyl-CoA <=> 4 CoA + 3 CO2 + 4-hydroxy-6-(2-oxotridecyl)pyran-2-one (rxn51717)
- 2 H+ + 2 Malonyl-CoA + Lauroyl-CoA <=> 3 CoA + 2 CO2 + 4-hydroxy-6-undecylpyran-2-one (rxn51736)
- Lauroyl-CoA + Malonyl-acyl-carrierprotein- <=> CoA + CO2 + 3-oxotetradecanoyl-acp (rxn51763)
- Hexadecanol + Lauroyl-CoA <=> CoA + hexadecanyl dodecanoate (rxn51861)
- 1-Acyl-sn-glycerol 3-phosphate + Lauroyl-CoA <=> CoA + a 1-acyl-2-dodecanoyl-sn-glycero-3-phosphate (rxn51894)
- Lauroyl-CoA + 1-heptadecanoyl-sn-glycero-3-phosphate <=> CoA + 1-heptadecanoyl-2-dodecanoyl-sn-glycero-3-phosphate (rxn51906)
- H+ + Lauroyl-CoA + oxidized [electron-transfer flavoprotein] <=> (2E)-Dodecenoyl-CoA + Reduced electron-transferring flavoprotein (rxn52438)
- H2O + Lauroyl-CoA => Adenosine 3-5-bisphosphate + 2 H+ + S-dodecanoyl-4'-phosphopantetheine (rxn52869)
- Taurine + Lauroyl-CoA <=> CoA + H+ + N-dodecanoyl-taurine (rxn52888)
- O2 + 2-Oxoglutarate + Lauroyl-CoA => CO2 + Succinate + 2-hydroxydodecanoyl-CoA (rxn53740)
- Lauroyl-CoA + L-lysyl-/S-(2E,6E,10E)-geranylgeranyl-L-cysteinyl-[protein] <=> CoA + H+ + N(6)-dodecanoyl-L-lysyl-/S-(2E,6E,10E)-geranylgeranyl-L-cysteinyl-[protein] (rxn54732)
- Glycine + Lauroyl-CoA <=> CoA + H+ + N-dodecanoylglycine (rxn55642)
- Phytol + Lauroyl-CoA <=> CoA + dodecanoate phytyl ester (rxn56481)
- Lauroyl-CoA + L-seryl-[protein] <=> CoA + O-dodecanoyl-L-seryl-[protein] (rxn56505)
- Lauroyl-CoA + 3-Dehydrosphinganine <=> CoA + H+ + N-dodecanoyl-3-oxosphinganine (rxn56907)
- Lauroyl-CoA + sucrose mono-4-isovalerate <=> CoA + sucrose-3-lauroyl-4-isovalerate (rxn58553)
- Sucrose + Lauroyl-CoA <=> CoA + sucrose mono-4-lauroate (rxn58974)
- Lauroyl-CoA + sucrose-3-(2-methylbutyryl)-4-isovalerate <=> CoA + sucrose-3-(2-methyl)butyryl-4-isovaleroyl-3'-laurate (rxn60047)